# Epacadostat (JAN/USAN/INN)
KEGG drug D11049

Properties:
  Formula: C11H13BrFN7O4S
  Exact mass: 436.9917
  Mol weight: 438.24

Efficacy:
  Antineoplastic, Indoleamine 2,3-dioxygenase inhibitor

Targets:
  IDO1

Pathways of the targets:
  Tryptophan metabolism (hsa00380)

Classification:
  Anatomical Therapeutic Chemical (ATC) classification > L ANTINEOPLASTIC AND IMMUNOMODULATING AGENTS > L01 ANTINEOPLASTIC AGENTS > L01X OTHER ANTINEOPLASTIC AGENTS > L01XX Other antineoplastic agents > L01XX58 Epacadostat
  Target-based classification of drugs > Enzymes > Oxidoreductases (EC1) > Dioxygenases > IDO1

Comment:
  Treatment of cancer
  ATC code: L01XX58

Cross-references:
  CAS: 1204669-58-8
  PubChem: 363669762
  PDB-CCD: BBJ[PDBj]
